# N-sulphoglucosamine sulphohydrolase (gene SGSH, UniProt P51688, HMDBP01587, locus 17q25.3); also called Sulfoglucosamine sulfamidase, Sulphamidase

Organism: Homo sapiens
EC: 3.10.1.1
Location: Lysosome
General function: Inorganic ion transport and metabolism
Domains: Sulfatase (PF00884)

## Reactions
reaction R07814 (experimental data)

## Pathways
Glycosaminoglycan degradation (map00531); Lysosome (map04142)

## Associated metabolites
Calcium; N-Sulfo-D-glucosamine; Water; Glucosamine

## Gene Ontology
Biological process: glycosaminoglycan catabolic process; small molecule metabolic process; carbohydrate metabolic process; proteoglycan metabolic process
Cellular component: lysosomal lumen
Function: hydrolase activity; catalytic activity; sulfuric ester hydrolase activity; hydrolase activity, acting on ester bonds
Molecular function: N-sulfoglucosamine sulfohydrolase activity; sulfuric ester hydrolase activity; catalytic activity; metal ion binding
Process: metabolic process

## References
PMID 19159218, PMID 14702039, PMID 15489334, PMID 12754519, PMID 7493035, PMID 9158154, PMID 9285796, PMID 9401012, PMID 9554748, PMID 9744479, PMID 11182930, PMID 12000360, PMID 11793481, PMID 12702166, PMID 15146460, PMID 15637719, PMID 15902564, PMID 17128482, PMID 16311287, PMID 18407553